Coordinated Contribution of NADPH Oxidase- and Mitochondria-Derived Reactive Oxygen Species in Metabolic Syndrome and Its Implication in Renal Dysfunction
Coordinated Contribution of NADPH Oxidase- and Mitochondria-Derived Reactive Oxygen Species in Metabolic Syndrome and Its Implication in Renal Dysfunction. Hewang Lee, et al. Front Pharmacol. 2021;12:670076. PMC8129499, F4

Mito-ROS signaling and cellular effects in MetS. Mito-ROS, produced mainly by ETC (mainly C I and C III) during oxidative phosphorylation and enzymes like pyruvate dehydrogenase complex (PDC), provide the signaling to trigger NLRP3 inflammasome oligomerization with adaptor protein ASC and pro-caspase-1. NLRP3 activation can be primed by TLRs (step 1) to activate NF-κB or a non-NF-κB pathway to produce pro- IL-1β and pro-IL-18. Step 2 occurs when active caspase-1 cleaves pro-IL-1β and pro-IL-18 to produce mature cytokines IL-1β and IL-18. Mito-ROS also induce the formation of AGE, as a DAMP to activate NLRP3; mDNA also activates NLRP3 inflammasomes as a DAMP. Additionally, Mito-ROS trigger responses to hypoxia, activating HIF-1, and upregulate proinflammatory genes like TNF, IL-1β, IL-6, iNOS, MCP-1, and PAI-1. These cytokines activate the insulin signaling pathway and induce local and systemic insulin resistance (not shown). PDC is an important source of mitochondrial ROS, resulting in activation of NLRP3 inflammasomes as a DAMP. For simplicity and clarity, only part of signaling and cellular effects in macrophages are illustrated. AGE, advanced glycation end-products; ASC (apoptosis-associated speck-like protein containing a CARD), CI, ETC complex I; CII, ETC complex II; CIII, ETC complex III; CIV, ETC complex IV; CV, ETC complex V; ETC, electron transport chain; IL, interleukin; iNOS, inducible nitric oxide synthase; PM, plasma membrane; NF-κB, nuclear factor kappa-light-chain-enhancer of activated B cells; PAI-1, plasminogen activator inhibitor 1; PDC, pyruvate dehydrogenase complex; TNF, tumor necrosis factor; TLR, Toll-like receptor.

Possible Homo sapiens genes, matched automatically to the figure's text: IL1B, TNF, NLRP3, PDC
Possible Mus musculus genes, matched automatically to the figure's text: Tnf, Nlrp3, Pdc
